Promoter-specific DNA methylation of genes in the Kyoto Encyclopedia of Genes and Genomes (KEGG) mitogen-activated protein kinase (MAPK) signaling pathway
Effects of Maternal Chromium Restriction on the Long-Term Programming in MAPK Signaling Pathway of Lipid Metabolism in Mice. Qian Zhang, et al. Nutrients. 2016 Aug;8(8):488. PMC4997401, F5

Promoter-specific DNA methylation of genes in the Kyoto Encyclopedia of Genes and Genomes (KEGG) mitogen-activated protein kinase (MAPK) signaling pathway. The red box indicates hypomethylated gene promoters and the map was provided by KEGG Pathway Database.

Text mining of the figure suggests these Homo sapiens genes: MPI, GRB2, RAF1, SRF, FLNA, FAS, DAXX, MAX, MEF2C, CD14, TRAF6, ECSIT, NLK
